Organism: Geobacter metallireducens (strain ATCC 53774 / DSM 7210 / GS-15)

Sub-pathway: N-acetyl-alpha-D-glucosamine 1-phosphate from alpha-D-glucosamine 6-phosphate (route II)
Step 2 of 2: Bifunctional protein GlmU, gene glmU (Gmet_0103), UniProt Q39ZH2, EC 2.7.7.23, 2.3.1.157
  alpha-D-glucosamine 1-phosphate + acetyl-CoA = N-acetyl-alpha-D-glucosamine 1-phosphate + CoA + H(+) [RHEA:13725]
  N-acetyl-alpha-D-glucosamine 1-phosphate + UTP + H(+) = UDP-N-acetyl-alpha-D-glucosamine + diphosphate [RHEA:13509]
  Cofactors: Mg(2+)
  Location: Cytoplasm
  Evidence for the pathway: by sequence model

Sub-pathway: UDP-N-acetyl-alpha-D-glucosamine from N-acetyl-alpha-D-glucosamine 1-phosphate
Step 1 of 1: Bifunctional protein GlmU, gene glmU (Gmet_0103), UniProt Q39ZH2, EC 2.7.7.23, 2.3.1.157
  alpha-D-glucosamine 1-phosphate + acetyl-CoA = N-acetyl-alpha-D-glucosamine 1-phosphate + CoA + H(+) [RHEA:13725]
  N-acetyl-alpha-D-glucosamine 1-phosphate + UTP + H(+) = UDP-N-acetyl-alpha-D-glucosamine + diphosphate [RHEA:13509]
  Cofactors: Mg(2+)
  Location: Cytoplasm
  Evidence for the pathway: by sequence model

Pathway: UDP-N-acetyl-alpha-D-glucosamine biosynthesis (nucleotide-sugar biosynthesis) in Geobacter metallireducens (strain ATCC 53774 / DSM 7210 / GS-15).
